Automatic matches of the figure's words to Homo sapiens gene names (unchecked): PFKFB3, F2, MST1, NF2, LATS1, CD44, SOX2, ABCG2, CDH1

Caption: PFKFB3 inhibition led to glycolytic rewiring (impaired glycolysis), inhibited the cancer stemness and EMT by downregulating Aldh1, CD133, CD44 and Sox2, and ABCG2 through inactivation of YAP/TAZ pathway which consequently enhanced chemosensitivity and cell death.
Paper: PFKFB3 regulates cancer stemness through the hippo pathway in small cell lung carcinoma. Prabhu Thirusangu, et al. Oncogene. 2022;41(33):4003-4017. PMC9374593, F8
Pathway figure: Working model that PFKFB3 inhibition plays an important role of deregulating cancer stemness, EMT and chemosensitivity in small cell lung cancer
